Pathway figure: Hypothetical model
Paper: Proteasomal dysfunction in the mouse forebrain induces mitochondrial DNA release, cGAS-STING signaling activation and necroptosis. Abena Dwamena, et al. J Neuropathol Exp Neurol. 2025 Nov 01;84(11). PMC12531483, F6
Candidate Homo sapiens genes, from OCR of the figure and alias matching: MLKL, RIPK1, CGAS, TREM1, TREM2
Candidate Mus musculus genes, from OCR of the figure and alias matching: Mlkl, Ripk1, Cgas, Trem1, Trem2

Caption: Hypothetical model. Impaired proteasome activity triggers mitochondrial release of mitochondrial DNA to activate the cGAS-STING signaling pathway, leading to neuroinflammation and neuronal death in the manner of necroptosis
